MNXR193336: beta-ketoacyl-[acyl-carrier-protein] synthase II

Reaction: a 1o-methyl-3-oxoundecanoyl-[acp] (MNXM1133774) + CO2 (MNXM13) + a soluble [acyl-carrier protein] (MNXM740695) = an 8-methylnonanoyl-[acyl-carrier protein] (MNXM1133933) + H(+) (MNXM1) + a malonyl-[acp] (MNXM731939)
Mass and charge balanced.
Compounds:
- a 1o-methyl-3-oxoundecanoyl-[acp] (MNXM1133774; metacycM:10-Methyl-3-Oxoundecanoyl-ACPs), C26H45N3O10PS*2, charge -1, SMILES [*]N[C@@H](COP(=O)([O-])OCC(C)(C)[C@@H](O)C(=O)NCCC(=O)NCCSC(=O)CC(=O)CCCCCCC(C)C)C([*])=O
- CO2 (MNXM13; chebi:16526), CO2, charge 0, SMILES O=C=O
- a soluble [acyl-carrier protein] (MNXM740695; metacycM:ACP), C14H25N3O8PS*2, charge -1, SMILES [*]N[C@@H](COP(=O)([O-])OCC(C)(C)[C@@H](O)C(=O)NCCC(=O)NCCS)C([*])=O
- an 8-methylnonanoyl-[acyl-carrier protein] (MNXM1133933; metacycM:8-Methylnonanoyl-ACPs), C24H43N3O9PS*2, charge -1, SMILES [*]N[C@@H](COP(=O)([O-])OCC(C)(C)[C@@H](O)C(=O)NCCC(=O)NCCSC(=O)CCCCCCC(C)C)C([*])=O
- H(+) (MNXM1; mnx:PROTON), H, charge 1, SMILES [H+]
- a malonyl-[acp] (MNXM731939; metacycM:MALONYL-ACP), C17H26N3O11PS*2, charge -2, SMILES [*]N[C@@H](COP(=O)([O-])OCC(C)(C)[C@@H](O)C(=O)NCCC(=O)NCCSC(=O)CC(=O)[O-])C([*])=O
EC numbers: 2.3.1.179 (beta-ketoacyl-[acyl-carrier-protein] synthase II)

The same reaction in each source database:
- MetaCyc RXN-21690: an 8-methylnonanoyl-[acyl-carrier protein] + a malonyl-[acp] + H+ => a 1o-methyl-3-oxoundecanoyl-[acp] + CO2 + a soluble [acyl-carrier protein]
